# Bis(5'-nucleosyl)-tetraphosphatase (Bis(5'-nucleosyl)-tetraphosphatase [symmetrical], apaH, UniProt P05637)

Organism: Escherichia coli K-12
EC: 3.6.1.41

## Function
Involved in bis(5'-nucleosyl)-tetraphosphatase (symmetrical) activity. Hydrolyzes diadenosine 5',5'''-P1,P4-tetraphosphate to yield ADP.

## Reactions it takes part in
diadenosine tetraphosphatase => Bis(5'-nucleosyl)-tetraphosphatase